# Fuselloviridae nuclease
KEGG ortholog K27431
